Organism: Homo sapiens
Source: CollecTRI2
Regulator class: other regulator or complex
Content: signed links from curated resources and from text mining of abstracts (ExTRI2); counts in brackets are statements of an increase or a decrease

Activated targets (2):
- FBN1 (fibrillin 1): SIGNOR (2 up, 0 down); PMID 17200203
- NGFR (nerve growth factor receptor): GOA

Repressed targets (2):
- CILP (cartilage intermediate layer protein): GOA
- MMP13 (matrix metallopeptidase 13): SIGNOR (0 up, 3 down); PMID 12734180

Regulator: IGF1 (insulin like growth factor 1)
